Pathway figure: Proposed inhibitory mechanisms of SOCS1 on TLR signaling
Paper: SOCS1, a Negative Regulator of Cytokine Signals and TLR Responses, in Human Liver Diseases. Minoru Fujimoto, et al. Gastroenterol Res Pract. 2010;2010:470468. PMC2939392, Figure 2
Automatic matches of the figure's words to Homo sapiens gene names (unchecked): TLR4, TIRAP, MAL, SOCS1, MYD88, IRF3

Caption: Proposed inhibitory mechanisms of SOCS1 on TLR signaling. The absence of SOCS1 results in heightened response to TLR ligands. Possible mechanisms of action of SOCS1 proposed so far are outlined here. Upon induction, SOCS1 binds to Mal/TIRAP and mediates its degradation via proteasomal pathway (1). SOCS1 binds to IRAK and may modulate its activity (2). SOCS1 binds to p65 subunit of NFκB and targets it for proteasomal degradation (3). SOCS1 inhibits JAK2 activated directly after TLR stimulation (4). SOCS1 regulates TLR-mediated response indirectly by inhibition of TLR-induced cytokines such as IFN-β (5).
